Regulon: PdxR regulon
Organism: Streptococcus gordonii str. Challis substr. CH1
Source: RegPrecise 3
Regulator type: Transcription factor
Size: 2 genes in 2 operons
Method: comparative genomics reconstruction; positions are relative to the first gene's start codon
Biological process: Pyridoxine biosynthesis
Effector: Pyridoxal-5-phosphate
Regulator family: GntR/MocR
Regulator locus tag: SGO_0963
Regulog: PdxR - Streptococcaceae

Regulated operons:
- pdxK. Site: TATTGTA-(18)-TACAATA at -71 (score 9.2). Genes: pdxK (SGO_0964): Pyridoxal kinase (EC 2.7.1.35).
- pdxR. Site: TATTGTA-(18)-TACAATA at 62 (score 9.2). Genes: pdxR (SGO_0963): Pyridoxine biosynthesis transcriptional regulator PdxR, GntR family.
